MNXR136588: 4-oxalocrotonate tautomerase

Reaction: 2-oxo-3-hexenodiote = 2-oxo-4-hexenediote
Not balanced or not checked.
Compounds:
- 2-oxo-3-hexenodiote (MNXM14326; seedM:cpd16226)
- 2-oxo-4-hexenediote (MNXM14329; seedM:cpd16225)

The same reaction in each source database:
- ModelSEED rxn11287 (4-oxalocrotonate tautomerase; rll_454): 2-oxo-4-hexenediote = 2-oxo-3-hexenodiote
